RHEA:74883: phloretate + S-adenosyl-L-methionine = 3-(4-hydroxyphenyl)propionic acid methyl ether + S-adenosyl-L-homocysteine

Left side:
- phloretate: CHEBI:16331; formula C9H9O3, charge -1; SMILES O=C([O-])CCc1ccc(O)cc1
- S-adenosyl-L-methionine [S-adenosyl-L-methionine zwitterion]: CHEBI:59789; formula C15H23N6O5S, charge 1; SMILES C[S+](CC[C@H]([NH3+])C(=O)[O-])C[C@H]1O[C@@H](n2cnc3c(N)ncnc32)[C@H](O)[C@@H]1O
Right side:
- 3-(4-hydroxyphenyl)propionic acid methyl ether [methyl 3-(4-hydroxyphenyl)propionate]: CHEBI:176565; formula C10H12O3, charge 0; SMILES COC(=O)CCc1ccc(O)cc1
- S-adenosyl-L-homocysteine [S-adenosyl-L-homocysteine zwitterion]: CHEBI:57856; formula C14H20N6O5S, charge 0; SMILES Nc1ncnc2c1ncn2[C@@H]1O[C@H](CSCC[C@H]([NH3+])C(=O)[O-])[C@@H](O)[C@H]1O
Reaction SMILES (left to right): O=C([O-])CCC1=CC=C(O)C=C1.C[S+](CC[C@H]([NH3+])C(=O)[O-])C[C@H]1O[C@@H](N2C=NC3=C2N=CN=C3N)[C@H](O)[C@@H]1O>>COC(=O)CCC1=CC=C(O)C=C1.NC1=NC=NC2=C1N=CN2[C@@H]1O[C@H](CSCC[C@H]([NH3+])C(=O)[O-])[C@@H](O)[C@H]1O
Status: approved, chemically balanced.

Literature: PMID:17951447
